Regulon: TreR regulon
Organism: Staphylococcus haemolyticus JCSC1435
Source: RegPrecise 3
Regulator type: Transcription factor
Regulation mode: repressor
Size: 3 genes in 1 operons
Method: comparative genomics reconstruction; positions are relative to the first gene's start codon
Biological process: Trehalose utilization
Effector: Trehalose-6-phosphate
Regulator family: GntR/Others
Regulator locus tag: SH0574
Regulog: TreR - Staphylococcaceae

Regulated operons:
- treP-treA-treR. Site: AAAACTTGTCTAGACAAGTTAT at -55 (score 6.5). Genes: treP (SH2538): phosphotransferase system trehalose-specific enzyme IIBC component homolog; treA (SH2537): trehalose-6-phosphate hydrolase; treR (SH2536): trehalose-6-phosphate-responsive transcriptional regulator.
